Possible Homo sapiens genes, matched automatically to the figure's text: KRT37, CEP290, SMC2, CEP70, USP47, OFD1, CEP192, TEAD4, CENPA, GABRB3, FANCM, FANCE, ATRX, SMC3, BLM, SMC6, ZNF443, WRN, VPS26A, SKA2, RPP14, CCKBR, RAP1GDS1, CXCL11, XPO4, TERT, IGSF21, CSF3, PAEP, POMC, PHLDA3, FGF2, IPO11, PTPN13, CBLC, KRT14, PGF, VCAM1, MSLN, SFTPD, CCL27, PRTN3, FGFR3, EPO, COL2A1, GAST, CRLF1, NES, SDC1, CNTFR, FOXE1, IGF2-AS, SST, TPSAB1, GRM1, KERA, GDF6, SEMG1, LACRT, HSR, MFAP1, PREP, BCAN, SCP2, ALG11, LMAN1, SGMS1, GPD2, RFT1, TBCE, ALG10

Caption: EGAN analysis showing all the differentially expressed enriched pathway genes. Each circle represents a gene. Dark gray circles are upregulated genes; light gray circles are downregulated genes. The lines represent connections between different genes belonging to different pathways.
Paper: Intensity modulated radiotherapy induces pro-inflammatory and pro-survival responses in prostate cancer patients. HOUSSEIN EL-SAGHIRE, et al. Int J Oncol. 2014 Apr;44(4):1073-1083. PMC3977809, F2
Pathway figure: EGAN analysis showing all the differentially expressed enriched pathway genes
